MNXR179620: RXNQT-4155

Reaction: S-adenosyl-L-homocysteine (MNXM1102167) + CPDQT-15 (MNXM507101) = S-adenosyl-L-methionine (MNXM1363767) + 3-(all-trans-nonaprenyl)benzene-1,2-diol (MNXM9977)
Not balanced or not checked.
Compounds:
- S-adenosyl-L-homocysteine (MNXM1102167; chebi:57856), C14H20N6O5S, charge 0, SMILES NC1=NC=NC2=C1N=CN2[C@@H]1O[C@H](CSCC[C@H]([NH3+])C(=O)[O-])[C@@H](O)[C@H]1O
- CPDQT-15 (MNXM507101; seedM:cpd29743)
- S-adenosyl-L-methionine (MNXM1363767; chebi:59789), C15H23N6O5S, charge 1, SMILES C[S+](CC[C@H]([NH3+])C(=O)[O-])C[C@H]1O[C@@H](N2C=NC3=C2N=CN=C3N)[C@H](O)[C@@H]1O
- 3-(all-trans-nonaprenyl)benzene-1,2-diol (MNXM9977; chebi:84517), C51H78O2, charge 0, SMILES CC(C)=CCC/C(C)=C/CC/C(C)=C/CC/C(C)=C/CC/C(C)=C/CC/C(C)=C/CC/C(C)=C/CC/C(C)=C/CC/C(C)=C/CC1=CC=CC(O)=C1O

The same reaction in each source database:
- ModelSEED rxn31063 (RXNQT-4155; reac_1273): S-Adenosyl-L-methionine + 2-nonaprenyl-6-hydroxyphenol = S-Adenosyl-homocysteine + CPDQT-15
